STOX1
Organism: Homo sapiens
Identifier: Q6ZVD7
Protein name: Storkhead-box protein 1

Regulation collected from pathway and interaction resources:
1. AR (Androgen receptor) regulates transcription of STOX1 [HTRIdb; PMID 20610535]

Intercellular roles and location: intracellular